vacuolar segregation protein 7
KEGG ortholog K28440
Symbol: VAC7
